A glycan

Properties:
Mass: 670.6
Composition: (GalA2Me3Me6Me)1 (L4-en-thrHexA2Me3Me6Me)1 (LAltA2Me3Me6Me)1

The glycan described above: (GalA2Me3Me6Me)1 (L4-en-thrHexA2Me3Me6Me)1 (LAltA2Me3Me6Me)1
KEGG glycan G08552

Cross-references:
CCSD
GlyTouCan: G99643XJ
JCGGDB: JCGG-STR014076
